The Heterokaryon Incompatibility Prion/Amyloid Protein (HET-s) Family (TC 1.C.104)

Transporter Classification Database family. Class 1: Channels/Pores; subclass 1.C: Pore-Forming Toxins (Proteins and Peptides). Superfamily: Ankyrin Repeat Domain-containing (Ank) Superfamily.

The HET-s protein from the filamentous fungus, Podospora anserina, is a prion involved in a cell death reaction termed heterokaryon incompatibility. This reaction is observed at the point of contact between two genetically distinct strains when one harbors a HET-s prion (in the form of amyloid aggregates) and the other expresses a soluble HET-S protein (96% identical to HET-s). How the HET-s prion interaction with HET-S brings about cell death remains unknown. However, this interaction leads to a relocalization of HET-S from the cytoplasm to the cell periphery, and this change is associated with cell death. A non-toxic HET-s prion converts a soluble HET-S protein into an integral membrane protein that destabilizes membranes (Seuring et al. 2012). Liposomal membrane defects of approximately 10 up to 60 nm in size in transmission electron microscopy images of freeze-fractured proteoliposomes formed in mixtures of HET-S and HET-s amyloids. In liposome leakage assays, HET-S has an innate ability to associate with and disrupt lipid membranes, and this activity is greatly enhanced when HET-S is exposed to HET-s amyloids. HET-s induces the prion-forming domain of HET-S to adopt the β-solenoid fold (previously observed in HET-s), and this change disrupts the globular HeLo domain. Thus, upon interaction with a HET-s prion, the HET-S HeLo domain partially unfolds, exposing a previously buried ∼34-residue N-terminal transmembrane segment. The liberation of this segment targets HET-S to the membrane where it further oligomerizes, leading to a loss of membrane integrity. HET-S thus displays features that are reminiscent of pore-forming toxins (Seuring et al., 2012).